A KEGG ortholog group

This ortholog is CRISPR-associated protein Csx14.
KEGG ortholog K19135
Symbol: csx14
